Pathway figure: Proposed synthetic pathway from  [25,26,27-2H7]24-methylenecholesterol to  [26,27-2H6] campesterol
Paper: Brassinosteroid/Sterol Synthesis and Plant Growth as Affected by  lka and lkb Mutations of Pea. Takahito Nomura, et al. Plant Physiol. 1999 Apr;119(4):1517-1526. PMC32037, F4

Caption: Proposed synthetic pathway from [25,26,27-2H7]24-methylenecholesterol to [26,27-2H6] campesterol.
